Regulon: DVU2894 regulon
Species: Desulfomicrobium baculatum DSM 4028
Database: RegPrecise 3
Biological process: Motility
Regulator family: Fis
Regulator locus tag: Dbac_3226
Regulog: DVU2894 - Desulfovibrionales
Regulator type: Transcription factor
Size: 3 genes in 2 operons
Method: comparative genomics reconstruction; positions are relative to the first gene's start codon

Regulated operons:
Operon Dbac_0691-Dbac_0692
  Site: CGTCAATTTCTTGACC at -414 (score 5.3)
  Dbac_0691: hypothetical protein
  Dbac_0692: hypothetical protein
Operon Dbac_3226
  Site: CGTCATAATCTTGACA at -68 (score 5.1)
  Dbac_3226: sigma-54 dependent transcriptional regulator, Fis family
